RNF111: pathway-derived functional interactions
Reactome functional interaction network. Organism: Homo sapiens.

RNF111 acts on [catalysis, shared input] RPS27A, UBA52, UBB, UBC.
RNF111 acts on [catalysis] CETN2, CHD1L, CUL4A, CUL4B, DDB1, DDB2, ERCC2, ERCC3, GTF2H1, GTF2H2, GTF2H3, GTF2H4, GTF2H5, PARP1, RAD23B, RBX1, SUMO1, SUMO2, SUMO3, UBE2N, UBE2V2, XPA, XPC.
RNF111 is functionally linked, without direction, to [same complex, shared input] SMAD7.
RNF111 is functionally linked, without direction, to [same complex] AXIN1.